(-)-menthol,NADPH:oxygen oxidoreductase (8-hydroxylating)
KEGG reaction R02178

Equation:
(-)-Menthol + Oxygen + NADPH + H+ <=> p-Menthane-3,8-diol + NADP+ + H2O

Compounds:
  H2O (C00001, H2O)
  NADPH (C00005, C21H30N7O17P3)
  NADP+ (C00006, C21H29N7O17P3)
  Oxygen (C00007, O2)
  H+ (C00080, H)
  (-)-Menthol (C00400, C10H20O)
  p-Menthane-3,8-diol (C02904, C10H20O2)

Substrate-product pairs:
  NADPH / NADP+ (RC00001)
  (-)-Menthol / p-Menthane-3,8-diol (RC00659)

Enzymes:
  (-)-menthol monooxygenase (EC 1.14.13.46)

Cross-references:
  RHEA: 11651
